MNXR175096: xenobiotic-transporting ATPase

Reaction: butirosin A [side 1] + H(+) [side 2] + ADP [side 2] + phosphate [side 2] = butirosin A [side 2] + ATP [side 2] + H2O [side 2]
Mass and charge balanced. Transport between compartments.
EC numbers: 3.6.3.44 (Transferred entry: 7.6.2.2)

The same reaction in each source database:
- ModelSEED rxn18794 (xenobiotic-transporting ATPase; 3.6.3.44-RXN.ce.metaexp.CPD-14140_CPD-14140; ATP phosphohydrolase (steroid-exporting); ATP phosphohydrolase (xenobiotic-exporting); MDR protein; P-glycoprotein; PDR protein; multidrug-resistance protein; pleiotropic-drug-resistance protein; steroid-transporting ATPase): H2O [inside] + ATP [inside] + Butirosin A [inside] = ADP [inside] + Phosphate [inside] + H+ [inside] + Butirosin A [outside]
